Caption: Regulation of HIFα stabilization in normoxia and hypoxia conditions as well in an oxygen independent pathway. In normoxia, HIFα is hydroxylated by prolyl hydroxylase domain (PHD) protein. The proline-hydroxylated HIFα is then recognized by von Hippel-Lindau E3 ubiquitin ligase (VHL) and subjected to be degraded via proteasome. In hypoxia, HIFα becomes stable and dimeries with HIF-1β. After translocation to the nucleus, the HIF heterodimer binds the hypoxia response element (HRE) of target genes to regulate transcription. Besides, NF-κb and STAT3 signaling activation induce Hifa mRNA transcription under normoxia or hypoxia.
Paper: Hypoxia-Inducible Factors Regulate Osteoclasts in Health and Disease. Xianyi Meng, et al. Front Cell Dev Biol. 2021;9:658893. PMC8014084, F1
Pathway figure: HIFA stabilization in normoxia and hypoxia conditions as well in an oxygen independent pathway
